MNXR184204: 12,13-epoxi-9,10-trichoene-2-ol 11-hydroxylase

Reaction: isotrichodiol (MNXM163830) + Flavin (MNXM729101) + H2O (WATER) = 12,13-epoxy-9,10-trichoene-2-ol (MNXM164052) + Reduced flavin (MNXM728242) + O2 (MNXM735438)
Not balanced or not checked.
Compounds:
- isotrichodiol (MNXM163830; metacycM:CPD-18383), C15H24O3, charge 0, SMILES CC1=CC(O)[C@@](C)([C@@]2(C)CC(O)CC23CO3)CC1
- Flavin (MNXM729101; seedM:cpd11630), C12H9N4O2*, charge 0, SMILES [*]N1C2=CC(C)=C(C)C=C2N=C2C(=O)NC(=O)N=C21
- H2O (WATER; mnx:WATER), H2O, charge 0, SMILES [H]O[H]
- 12,13-epoxy-9,10-trichoene-2-ol (MNXM164052; metacycM:CPD-18382), C15H24O2, charge 0, SMILES CC1=CC[C@@](C)([C@@]2(C)CC(O)CC23CO3)CC1
- Reduced flavin (MNXM728242; seedM:cpd21035), C12H11N4O2*, charge 0, SMILES [*]N1C2=CC(C)=C(C)C=C2NC2C(=O)NC(=O)N=C21
- O2 (MNXM735438; chebi:15379), O2, charge 0, SMILES O=O
EC numbers: 1.14.4.-

The same reaction in each source database:
- ModelSEED rxn41706 (12,13-epoxi-9,10-trichoene-2-ol 11-hydroxylase): O2 + Reduced flavin + 12,13-epoxy-9,10-trichoene-2-ol = H2O + H+ + Flavin + isotrichodiol
